Heme O biosynthesis in Burkholderia pseudomallei (strain 1106a)

Class: Porphyrin-containing compound metabolism

Sub-pathway: heme O from protoheme
Step 1 of 1: Protoheme IX farnesyltransferase, gene ctaB (BURPS1106A_0517), UniProt A3NR29, EC 2.5.1.141
  heme b + (2E,6E)-farnesyl diphosphate + H2O = Fe(II)-heme o + diphosphate [RHEA:28070]
  Location: Cell inner membrane; Multi-pass membrane protein
  Evidence for the pathway: by sequence model
